MNXR105743: Y+LAT2 Utilized transport

Reaction: L-leucine [side 1] + Na(+) [side 1] + L-isoleucine [side 2] = L-leucine [side 2] + Na(+) [side 2] + L-isoleucine [side 1]
Mass and charge balanced. Transport between compartments.

The same reaction in each source database:
- BiGG r1821 (Y+LAT2 Utilized transport): L-Leucine [cytosol] + Sodium [cytosol] + L-Isoleucine [extracellular] = L-Isoleucine [cytosol] + L-Leucine [extracellular] + Sodium [extracellular]
- VMH r1821: Sodium [extracellular] + L-isoleucine [cytosol] + L-leucine [extracellular] => Sodium [cytosol] + L-isoleucine [extracellular] + L-leucine [cytosol]
